Reaction: 2'-deoxyuridine [side 1] = 2'-deoxyuridine [side 2]
Mass and charge balanced. Transport between compartments.

The same reaction in each source database:
- BiGG: Deoxyuridine [cytosol] = Deoxyuridine [extracellular]
- BiGG: Deoxyuridine [periplasm] = Deoxyuridine [extracellular]
- BiGG: Deoxyuridine [nucleus] = Deoxyuridine [cytosol]
- BiGG: Deoxyuridine [model boundary] = Deoxyuridine [extracellular]
- ModelSEED: Deoxyuridine [inside] = Deoxyuridine [outside]
- ModelSEED: Deoxyuridine [outside] = Deoxyuridine [inside]
- VMH: Deoxyuridine [extracellular] => Deoxyuridine [cytosol]
- VMH: Deoxyuridine [extracellular] => Deoxyuridine [periplasm]
- VMH: Deoxyuridine [cytosol] => Deoxyuridine [nucleus]

Names: Deoxyuridine transport via diffusion; Deoxyuridine transport via diffusion (extracellular to periplasm); Deoxyuridine transport in nucleus; Deoxyuridine exchange; deoxyuridine transport via diffusion (extracellular to periplasm); DURItex; EX_duri_e; deoxyuridine transport via diffusion; TRANS-RXNAVI-26458.ce.brachyexp.DEOXYURIDINE_DEOXYURIDINE

Source identifiers: BiGG DURIt, BiGG DURItex, BiGG DURItn, BiGG EX_duri_e, ModelSEED rxn08377, ModelSEED rxn10984, VMH DURIt, VMH DURItex, VMH DURItn
MetaNetX MNXR97819
